Drug group: Protirelin
KEGG drug group DG01171

## Members
D00176  Protirelin (JP18/USAN/INN)  <JP>
D02007  Protirelin tartrate hydrate (JP18)  <JP>

## Comment
ATC code: V04CJ02
